neurod4 (ZFIN:ZDB-GENE-030730-1)
GO-CAM causal activity model. Organism: Danio rerio.

Annotated activities:
- neurod4 acts causally upstream of or within habenula development [PMID 27387288]
- neurod4 acts causally upstream of or within nervous system development [PMID 12890499]
- neurod4 acts causally upstream of or within positive regulation of neurogenesis [PMID 12890499]
- neurod4 acts causally upstream of or within olfactory placode development [PMID 21965609]
- neurod4 acts causally upstream of or within neural plate morphogenesis [PMID 12890499]